3-hydroxyglutaric acid
Mus musculus, Comparative Toxicogenomics Database, MeSH C108959

Effects on cell and tissue processes:
- [Podophyllotoxin affects carboxylic acid metabolic process] which results in increased abundance of 3-hydroxyglutaric acid, in Heart (PMID 39706312)
